Organism: Homo sapiens
Source: Matrisome, subsubclass

Members (48):
1. B3KWK7, BMPER, C9J6H2, C9JD84, C9JDW2, C9JMX4, C9JMY1, C9JW52, C9JXF9, C9JXX4, E7EV71, E9PKW1, E9PPT7, E9PRF2, F8VVA5, F8VYK9, F8WAA0, G3V3X5, G3V511, H0Y485, H0Y5K2, H0YC99, H0YE75, H0YJ20, H3BSX8, H7BZ76, H7C0I7, H7C1H0, H7C2H7, H7C4L5, IGFALS, IGFBP1, IGFBP2, IGFBP3, IGFBP4, IGFBP5, IGFBP6, IGFBP7, IGFBPL1, KCP, LTBP1, LTBP2, LTBP3, LTBP4, M0QXV3, M0QYE9, M0QZX0, M0R351

Category: Growth Factor-binding